Compound: (R)-Dihydrodaidzein
KEGG compound C22556

Properties:
* Formula: C15H12O4
* Exact mass: 256.0736
* Mol weight: 256.25

Reactions:
* Daidzein + NADPH + H+ <=> (R)-Dihydrodaidzein + NADP+ (R13054, EC 1.3.1.-)
* (R)-Dihydrodaidzein <=> (S)-Dihydrodaidzein (R13055, EC 5.1.-.-)
* (R)-Dihydrodaidzein <=> O-Desmethylangolensin (R13060)

Pathways:
* Degradation of flavonoids (map00946)
* Metabolic pathways (map01100)

Modules:
* Equol biosynthesis, daidzein => equol (M00966)

Cross-references:
* PubChem: 497619915
